Reactions and enzymes of one metabolic pathway
1. ATP + (R)-pantoate + beta-alanine = AMP + diphosphate + (R)-pantothenate
   enzyme: pantoate-beta-alanine ligase (AMP-forming) (EC 6.3.2.1) [Saccharomyces cerevisiae S288C PAN6; Escherichia coli K-12 panC; Arabidopsis thaliana At5g48840; Bacillus subtilis subsp. subtilis str. 168 panC]
   note: natural substrates
   ids: KEGG R02473; MetaCyc PANTOATE-BETA-ALANINE-LIG-RXN; SABIO-RK 2406; BRENDA BR101
2. ATP + L-histidine + beta-alanine = ADP + phosphate + carnosine
   enzyme: carnosine synthase (EC 6.3.2.11) [Homo sapiens CARNS1; Mus musculus Carns1]
   note: natural substrates
   ids: KEGG R01164; MetaCyc CARNOSINE-SYNTHASE-RXN; BRENDA BR103
3. N-acetyl-beta-alanine + H2O = acetate + beta-alanine
   enzyme: N-acetyl-beta-alanine deacetylase (EC 3.5.1.21)
   note: natural substrates
   ids: KEGG R00909; MetaCyc N-ACETYL-BETA-ALANINE-DEACETYLASE-RXN; BRENDA BR19239
4. 5,6-dihydrouracil + H2O = 3-ureidopropanoate
   enzyme: maleimide hydrolase (EC 3.5.2.16); dihydropyrimidinase (EC 3.5.2.2) [Homo sapiens DPYS; Mus musculus Dpys; Arabidopsis thaliana PYD2]
   note: natural substrates
   ids: KEGG R02269; MetaCyc DIHYDROPYRIMIDINASE-RXN; SABIO-RK 503; BRENDA BR22718
5. 5,6-dihydrouracil + NAD+ = uracil + NADH + H+
   enzyme: dihydropyrimidine dehydrogenase (NAD+) (EC 1.3.1.1) [Escherichia coli K-12 preA, preT]; dihydropyrimidine dehydrogenase (NADP+) (EC 1.3.1.2) [Homo sapiens DPYD; Mus musculus Dpyd; Arabidopsis thaliana PYD1]
   note: natural substrates
   ids: KEGG R00977; MetaCyc DIHYDROURACIL-DEHYDROGENASE-NAD+-RXN; SABIO-RK 470; BRENDA BR33754
6. 5,6-dihydrouracil + NADP+ = uracil + NADPH + H+
   enzyme: dihydropyrimidine dehydrogenase (NAD+) (EC 1.3.1.1) [Escherichia coli K-12 preA, preT]; dihydropyrimidine dehydrogenase (NADP+) (EC 1.3.1.2) [Homo sapiens DPYD; Mus musculus Dpyd; Arabidopsis thaliana PYD1]
   note: natural substrates
   ids: KEGG R00978; MetaCyc 1.3.1.2-RXN; SABIO-RK 471; BRENDA BR33762
7. L-aspartate = beta-alanine + CO2
   enzyme: aspartate 1-decarboxylase (EC 4.1.1.11) [Homo sapiens CSAD, GADL1; Mus musculus Csad, Gadl1; Escherichia coli K-12 panD; Bacillus subtilis subsp. subtilis str. 168 panD]; glutamate decarboxylase (EC 4.1.1.15) [Homo sapiens GAD1, GAD2; Mus musculus Gad1, Gad2; Saccharomyces cerevisiae S288C GAD1; Escherichia coli K-12 gadA, gadB; Arabidopsis thaliana GAD1, GAD2, GAD3, GAD4, GAD5]; tyrosine decarboxylase (EC 4.1.1.25) [Arabidopsis thaliana TYRDC]; sulfinoalanine decarboxylase (EC 4.1.1.29) [Homo sapiens CSAD, GADL1; Mus musculus Csad, Gadl1]
   note: natural substrates
   ids: KEGG R00489; MetaCyc ASPDECARBOX-RXN; SABIO-RK 921; BRENDA BR272
8. 3-hydroxypropanoate + NAD+ = 3-oxopropanoate + NADH + H+
   enzyme: 3-hydroxypropionate dehydrogenase (NADP+) (EC 1.1.1.298) [Escherichia coli K-12 rutE, ydfG]; 3-hydroxyisobutyrate dehydrogenase (EC 1.1.1.31) [Homo sapiens HIBADH; Mus musculus Hibadh; Arabidopsis thaliana At4g29120, At1g71170, At1g71180, At4g20930]; 3-hydroxypropionate dehydrogenase (EC 1.1.1.59); 2-hydroxy-3-oxopropionate reductase (EC 1.1.1.60) [Escherichia coli K-12 garR, glxR]
   note: natural substrates
   ids: KEGG R01608; MetaCyc 3-HYDROXYPROPIONATE-DEHYDROGENASE-RXN; SABIO-RK 1753; BRENDA BR29322
9. beta-alanyl-CoA = acryloyl-CoA + NH3
   enzyme: beta-alanyl-CoA ammonia-lyase (EC 4.3.1.6)
   note: natural substrates
   ids: KEGG R03046; MetaCyc BETA-ALANYL-COA-AMMONIA-LYASE-RXN; BRENDA BR3428
10. L-alanine + 3-oxopropanoate = pyruvate + beta-alanine
   enzyme: putrescine-pyruvate transaminase (EC 2.6.1.113); beta-alanine—2-oxoglutarate transaminase (EC 2.6.1.120); beta-alanine-pyruvate transaminase (EC 2.6.1.18) [Homo sapiens AGXT2; Mus musculus Agxt2]; alanine transaminase (EC 2.6.1.2) [Homo sapiens GPT, GPT2; Mus musculus Gpt, Gpt2; Saccharomyces cerevisiae S288C ALT1; Escherichia coli K-12 alaA, alaC; Arabidopsis thaliana ALAAT1, ALAAT2, GGAT1, GGAT2]; (R)-3-amino-2-methylpropionate-pyruvate transaminase (EC 2.6.1.40) [Homo sapiens AGXT2; Mus musculus Agxt2]; taurine-pyruvate aminotransferase (EC 2.6.1.77)
   note: natural substrates
   ids: KEGG R00907; MetaCyc 2.6.1.18-RXN; BRENDA BR47385
11. spermine + O2 + H2O = spermidine + 3-aminopropanal + H2O2
   enzyme: N1-acetylpolyamine oxidase (EC 1.5.3.13) [Homo sapiens PAOX; Mus musculus Paox]; spermine oxidase (EC 1.5.3.16) [Homo sapiens SMOX; Mus musculus Smox; Arabidopsis thaliana PAO1, PAO4]; non-specific polyamine oxidase (EC 1.5.3.17) [Saccharomyces cerevisiae S288C FMS1; Arabidopsis thaliana PAO1, PAO3]
   note: natural substrates
   ids: KEGG R09076; MetaCyc RXN-9015; SABIO-RK 7728; BRENDA BR48997
12. 3-hydroxypropanoyl-CoA = acryloyl-CoA + H2O
   enzyme:  (EC 4.2.1); 3-hydroxypropionyl-CoA dehydratase (EC 4.2.1.116); enoyl-CoA hydratase (EC 4.2.1.17) [Homo sapiens HADHA, ECHS1, EHHADH; Mus musculus Hadha, Echs1, Ehhadh; Escherichia coli K-12 fadB, fadJ, paaF; Arabidopsis thaliana AIM1, ECHIA, At4g16800, MFP2; Bacillus subtilis subsp. subtilis str. 168 fadB]
   note: natural substrates
   ids: KEGG R03045; MetaCyc RXN-6383; SABIO-RK 2892; BRENDA BR49125
13. ATP + (R)-4-phosphopantoate + beta-alanine = AMP + diphosphate + (R)-4'-phosphopantothenate
   enzyme: 4-phosphopantoate-beta-alanine ligase (EC 6.3.2.36)
   note: natural substrates
   ids: KEGG R09379; MetaCyc RXN-11781; BRENDA BR49268,BS407112
14. beta-alanine + 2-oxoglutarate = 3-oxopropanoate + L-glutamate
   enzyme: beta-alanine—2-oxoglutarate transaminase (EC 2.6.1.120); 4-aminobutyrate-2-oxoglutarate transaminase (EC 2.6.1.19) [Homo sapiens ABAT; Mus musculus Abat; Saccharomyces cerevisiae S288C UGA1; Escherichia coli K-12 gabT, puuE; Bacillus subtilis subsp. subtilis str. 168 gabT]; alanine transaminase (EC 2.6.1.2) [Homo sapiens GPT, GPT2; Mus musculus Gpt, Gpt2; Saccharomyces cerevisiae S288C ALT1; Escherichia coli K-12 alaA, alaC; Arabidopsis thaliana ALAAT1, ALAAT2, GGAT1, GGAT2]; (S)-3-amino-2-methylpropionate transaminase (EC 2.6.1.22) [Homo sapiens ABAT; Mus musculus Abat; Bacillus subtilis subsp. subtilis str. 168 gabT]; taurine-2-oxoglutarate transaminase (EC 2.6.1.55)
   note: natural substrates
   ids: KEGG R00908; MetaCyc RXN-2901; SABIO-RK 1228; BRENDA BR53365
15. 1,3-diaminopropane + H2O + O2 = 3-aminopropanal + NH3 + H2O2
   enzyme: putrescine oxidase (EC 1.4.3.10); primary-amine oxidase (EC 1.4.3.21) [Homo sapiens AOC2, AOC3, MAOA, MAOB; Mus musculus Aoc2, Aoc3, Maoa, Maob; Escherichia coli K-12 tynA; Arabidopsis thaliana At1g31672, AO1, CuAOalpha2, CuAOalpha3, CuAOgamma1, CuAOgamma2, CuAOzeta]; diamine oxidase (EC 1.4.3.22) [Homo sapiens AOC1; Mus musculus Aoc1]
   note: natural substrates
   ids: KEGG R03139; MetaCyc RXN-6381; SABIO-RK 12691; BRENDA BS259126
16. anserine + H2O = beta-Ala + 1-methylhistidine
   enzyme: beta-Ala-His dipeptidase (EC 3.4.13.20) [Homo sapiens CNDP1; Mus musculus Cndp1]; Xaa-methyl-His dipeptidase (EC 3.4.13.5)
   note: natural substrates
   ids: KEGG R03288; MetaCyc X-METHYL-HIS-DIPEPTIDASE-RXN; BRENDA BS36422
17. 3-hydroxypropionyl-CoA + H2O = CoA + 3-hydroxypropionate
   enzyme: 3-hydroxyisobutyryl-CoA hydrolase (EC 3.1.2.4) [Homo sapiens HIBCH; Mus musculus Hibch; Saccharomyces cerevisiae S288C EHD3; Arabidopsis thaliana CHY1, At2g30650, At2g30660]
   note: natural substrates
   ids: KEGG R03158; MetaCyc RXN-6384; SABIO-RK 2990; BRENDA BS446056
18. ATP + L-arginine + beta-alanine = ADP + phosphate + beta-alanyl-L-arginine
   enzyme: carnosine synthase (EC 6.3.2.11) [Homo sapiens CARNS1; Mus musculus Carns1]; L-alanine-L-anticapsin ligase (EC 6.3.2.49) [Bacillus subtilis subsp. subtilis str. 168 bacD]
   note: natural substrates
   ids: KEGG R00912; BRENDA BS428261
19. ATP + N(pi)-Methyl-L-histidine + beta-Alanine <=> ADP + Orthophosphate + beta-Alanyl-N(pi)-methyl-L-histidine
   enzyme: carnosine synthase (EC 6.3.2.11) [Homo sapiens CARNS1; Mus musculus Carns1]
   note: natural substrates
   ids: KEGG R03286
20. Electron-transferring flavoprotein + Propanoyl-CoA <=> Reduced electron-transferring flavoprotein + Propenoyl-CoA
   enzyme: short-chain acyl-CoA dehydrogenase (EC 1.3.8.1) [Homo sapiens ACADS, ACADSB, IVD; Mus musculus Acads, Acadsb, Ivd]
   note: natural substrates, protein
   ids: KEGG R04432
21. carnosine + H2O = beta-Ala + His
   enzyme: beta-peptidyl aminopeptidase (EC 3.4.11.25); cytosol nonspecific dipeptidase (EC 3.4.13.18) [Homo sapiens CNDP2; Mus musculus Cndp2; Escherichia coli K-12 pepD]; beta-Ala-His dipeptidase (EC 3.4.13.20) [Homo sapiens CNDP1; Mus musculus Cndp1]; Xaa-methyl-His dipeptidase (EC 3.4.13.5)
   note: natural substrates
   ids: KEGG R01166; MetaCyc 3.4.13.20-RXN; SABIO-RK 1404; BRENDA BS361505
22. ATP + L-Lysine + beta-Alanine <=> ADP + Orthophosphate + beta-Alanyl-L-lysine
   enzyme: carnosine synthase (EC 6.3.2.11) [Homo sapiens CARNS1; Mus musculus Carns1]
   note: natural substrates
   ids: KEGG R00910
23. 3-ureidopropanoate + H2O = beta-alanine + CO2 + NH3
   enzyme: beta-ureidopropionase (EC 3.5.1.6) [Homo sapiens UPB1; Mus musculus Upb1; Arabidopsis thaliana PYD3]
   note: natural substrates
   ids: KEGG R00905; MetaCyc BETA-UREIDOPROPIONASE-RXN; SABIO-RK 461; BRENDA BR19250
24. 3-oxopropanoate + CoA + NADP+ = acetyl-CoA + CO2 + NADPH + H+
   enzyme:  (EC 1.2.1); malonate-semialdehyde dehydrogenase (acetylating) (EC 1.2.1.18)
   note: NAD+ (see R00705); natural substrates
   ids: KEGG R00706; MetaCyc 1.2.1.18-RXN,RXN-9958; BRENDA BR29389
25. 3-oxopropanoate + CoA + NAD+ = acetyl-CoA + CO2 + NADH + H+
   enzyme: malonate-semialdehyde dehydrogenase (acetylating) (EC 1.2.1.18); methylmalonate-semialdehyde dehydrogenase (CoA-acylating) (EC 1.2.1.27) [Homo sapiens ALDH6A1; Mus musculus Aldh6a1; Arabidopsis thaliana ALDH6B2; Bacillus subtilis subsp. subtilis str. 168 iolA]
   note: NADP+ (ec 1.2.1.18, see R00706); natural substrates
   ids: KEGG R00705; MetaCyc RXN-2902,RXN-9958_WOP; SABIO-RK 1081; BRENDA BR29389_WOP
26. 3-oxopropanoate + NADP+ + H2O = malonate + NADPH + H+
   enzyme: malonate-semialdehyde dehydrogenase (EC 1.2.1.15); succinate-semialdehyde dehydrogenase [NAD(P)+] (EC 1.2.1.16) [Saccharomyces cerevisiae S288C UGA2; Escherichia coli K-12 sad]; succinate-semialdehyde dehydrogenase (NADP+) (EC 1.2.1.79) [Escherichia coli K-12 gabD; Bacillus subtilis subsp. subtilis str. 168 gabD]
   note: NAD+ (see R01604); natural substrates
   ids: KEGG R01607; MetaCyc MALONATE-SEMIALDEHYDE-DEHYDROGENASE-RXN; BRENDA BR33729
27. 3-oxopropanoate + NAD+ + H2O = malonate + NADH + H+
   enzyme: malonate-semialdehyde dehydrogenase (EC 1.2.1.15); glycolaldehyde dehydrogenase (EC 1.2.1.21) [Escherichia coli K-12 aldA]; succinate-semialdehyde dehydrogenase (NAD+) (EC 1.2.1.24) [Homo sapiens ALDH2, ALDH5A1; Mus musculus Aldh2, Aldh5a1; Escherichia coli K-12 puuC; Arabidopsis thaliana ALDH5F1]; L-glutamate gamma-semialdehyde dehydrogenase (EC 1.2.1.88) [Homo sapiens ALDH4A1; Mus musculus Aldh4a1; Saccharomyces cerevisiae S288C PUT2; Escherichia coli K-12 putA; Arabidopsis thaliana ALDH12A1; Bacillus subtilis subsp. subtilis str. 168 putC, rocA]
   note: NADP+ (see R01607); natural substrates
   ids: KEGG R01604; MetaCyc MALONATE-SEMIALDEHYDE-DEHYDROGENASE-RXN_WOP; SABIO-RK 1751; BRENDA BR33729_WOP
28. 3-oxopropanoate = propynoate + H2O
   enzyme: acetylenecarboxylate hydratase (EC 4.2.1.27)
   note: natural substrates
   ids: KEGG R01611; MetaCyc MALONATE-SEMIALDEHYDE-DEHYDRATASE-RXN; BRENDA BR48002
29. spermidine + O2 + H2O = putrescine + 3-aminopropanal + H2O2
   enzyme: spermine oxidase (EC 1.5.3.16) [Homo sapiens SMOX; Mus musculus Smox; Arabidopsis thaliana PAO1, PAO4]; non-specific polyamine oxidase (EC 1.5.3.17) [Saccharomyces cerevisiae S288C FMS1; Arabidopsis thaliana PAO1, PAO3]
   note: natural substrates
   ids: KEGG R09077; MetaCyc RXN-12089; SABIO-RK 7730; BRENDA BR49070
30. spermidine + O2 + H2O = propane-1,3-diamine + 4-aminobutanal + H2O2
   enzyme: putrescine oxidase (EC 1.4.3.10); polyamine oxidase (propane-1,3-diamine-forming) (EC 1.5.3.14); spermidine dehydrogenase (EC 1.5.99.6)
   note: natural substrates
   ids: KEGG R01914; MetaCyc RXN-10747; SABIO-RK 1968; BRENDA BR49074
31. 3-aminopropanal + NAD+ + H2O = 3-aminopropanoate + NADH + H+
   enzyme:  (EC 1.2.1); aminobutyraldehyde dehydrogenase (EC 1.2.1.19) [Homo sapiens ALDH1A1, ALDH9A1, ALDH2; Mus musculus Aldh1a1, Aldh9a1, Aldh2; Escherichia coli K-12 patD, puuC; Arabidopsis thaliana ALDH10A8, ALDH10A9]; succinate-semialdehyde dehydrogenase (NAD+) (EC 1.2.1.24) [Homo sapiens ALDH2, ALDH5A1; Mus musculus Aldh2, Aldh5a1; Escherichia coli K-12 puuC; Arabidopsis thaliana ALDH5F1]; aldehyde dehydrogenase (NAD+) (EC 1.2.1.3) [Homo sapiens ALDH1A1, ALDH1B1, ALDH3A2, ALDH3B2, ALDH7A1, ALDH9A1, ALDH2; Mus musculus Aldh1a1, Aldh1a7, Aldh1b1, Aldh3a2, Aldh3b2, Aldh3b3, Aldh7a1, Aldh9a1, Aldh2; Saccharomyces cerevisiae S288C ALD2, ALD3, HFD1; Arabidopsis thaliana ALDH22A1, ALDH2B4, ALDH2B7, ALDH2C4, ALDH3F1, ALDH3H1, ALDH3I1, ALDH7B4; Bacillus subtilis subsp. subtilis str. 168 ywdH, aldX, dhaS, aldY]; 4-trimethylammoniobutyraldehyde dehydrogenase (EC 1.2.1.47) [Homo sapiens ALDH9A1; Mus musculus Aldh9a1; Arabidopsis thaliana ALDH10A8, ALDH10A9]; aldehyde dehydrogenase [NAD(P)+] (EC 1.2.1.5) [Homo sapiens ALDH3A1, ALDH3B1; Mus musculus Aldh3a1, Aldh3b1; Saccharomyces cerevisiae S288C ALD4]; betaine-aldehyde dehydrogenase (EC 1.2.1.8) [Homo sapiens ALDH7A1; Mus musculus Aldh7a1; Escherichia coli K-12 betA, betB; Arabidopsis thaliana ALDH10A8, ALDH10A9; Bacillus subtilis subsp. subtilis str. 168 gbsA]; L-glutamate gamma-semialdehyde dehydrogenase (EC 1.2.1.88) [Homo sapiens ALDH4A1; Mus musculus Aldh4a1; Saccharomyces cerevisiae S288C PUT2; Escherichia coli K-12 putA; Arabidopsis thaliana ALDH12A1; Bacillus subtilis subsp. subtilis str. 168 putC, rocA]
   note: natural substrates
   ids: KEGG R00904; MetaCyc RXN-12332,RXN-6382_WOP; BRENDA BS189116
32. beta-Alanyl-L-arginine + H2O <=> beta-Alanine + Amino acid(Arg-)
   enzyme: cytosol nonspecific dipeptidase (EC 3.4.13.18) [Homo sapiens CNDP2; Mus musculus Cndp2; Escherichia coli K-12 pepD]; Xaa-Arg dipeptidase (EC 3.4.13.4) [Homo sapiens PM20D2; Mus musculus Pm20d2]
   note: natural substrates
   ids: KEGG R03935; SABIO-RK 3676
33. beta-Alanyl-L-lysine + H2O <=> beta-Alanine + L-Lysine
   enzyme: Xaa-Arg dipeptidase (EC 3.4.13.4) [Homo sapiens PM20D2; Mus musculus Pm20d2]
   note: natural substrates
   ids: KEGG R00911
34. acetyl-CoA + malonate = acetate + malonyl-CoA
   enzyme: malonate CoA-transferase (EC 2.8.3.3); malonyl-S-ACP:biotin-protein carboxyltransferase (EC 2.1.3.10)
   note: natural substrates
   ids: KEGG R00743; MetaCyc MALONATE-COA-TRANSFERASE-RXN; BRENDA BR48129
35. 4-aminobutanal + NAD+ + H2O = 4-aminobutanoate + NADH + H+
   enzyme:  (EC 1.2.1); aminobutyraldehyde dehydrogenase (EC 1.2.1.19) [Homo sapiens ALDH1A1, ALDH9A1, ALDH2; Mus musculus Aldh1a1, Aldh9a1, Aldh2; Escherichia coli K-12 patD, puuC; Arabidopsis thaliana ALDH10A8, ALDH10A9]; succinate-semialdehyde dehydrogenase (NAD+) (EC 1.2.1.24) [Homo sapiens ALDH2, ALDH5A1; Mus musculus Aldh2, Aldh5a1; Escherichia coli K-12 puuC; Arabidopsis thaliana ALDH5F1]; aldehyde dehydrogenase (NAD+) (EC 1.2.1.3) [Homo sapiens ALDH1A1, ALDH1B1, ALDH3A2, ALDH3B2, ALDH7A1, ALDH9A1, ALDH2; Mus musculus Aldh1a1, Aldh1a7, Aldh1b1, Aldh3a2, Aldh3b2, Aldh3b3, Aldh7a1, Aldh9a1, Aldh2; Saccharomyces cerevisiae S288C ALD2, ALD3, HFD1; Arabidopsis thaliana ALDH22A1, ALDH2B4, ALDH2B7, ALDH2C4, ALDH3F1, ALDH3H1, ALDH3I1, ALDH7B4; Bacillus subtilis subsp. subtilis str. 168 ywdH, aldX, dhaS, aldY]; 4-trimethylammoniobutyraldehyde dehydrogenase (EC 1.2.1.47) [Homo sapiens ALDH9A1; Mus musculus Aldh9a1; Arabidopsis thaliana ALDH10A8, ALDH10A9]; gamma-guanidinobutyraldehyde dehydrogenase (EC 1.2.1.54) [Arabidopsis thaliana ALDH10A8, ALDH10A9]; betaine-aldehyde dehydrogenase (EC 1.2.1.8) [Homo sapiens ALDH7A1; Mus musculus Aldh7a1; Escherichia coli K-12 betA, betB; Arabidopsis thaliana ALDH10A8, ALDH10A9; Bacillus subtilis subsp. subtilis str. 168 gbsA]
   note: natural substrates
   ids: KEGG R02549; MetaCyc AMINOBUTDEHYDROG-RXN; SABIO-RK 2464; BRENDA BR29390
36. malonyl-CoA = acetyl-CoA + CO2
   enzyme: malonyl-S-ACP decarboxylase (EC 4.1.1.87) [Bacillus subtilis subsp. subtilis str. 168 pksF]; malonyl-CoA decarboxylase (EC 4.1.1.9) [Homo sapiens MLYCD; Mus musculus Mlycd]; carboxymethylproline synthase (EC 2.3.1.226); chalcone synthase (EC 2.3.1.74) [Arabidopsis thaliana CHS; Bacillus subtilis subsp. subtilis str. 168 bcsA]
   note: natural substrates
   ids: KEGG R00233; MetaCyc MALONYL-COA-DECARBOXYLASE-RXN; SABIO-RK 750; BRENDA BR340
Gene names in square brackets are Swiss-Prot proteins with that EC number.

Pathway: beta-Alanine metabolism (KEGG pathway; reactions matched in BKMS-react)